Organism: Chlorobium phaeobacteroides (strain DSM 266 / SMG 266 / 2430)

Sub-pathway: L-seryl-tRNA(Sec) from L-serine and tRNA(Sec)
Step 1 of 1: Serine--tRNA ligase, gene serS (Cpha266_1765), UniProt A1BHA5, EC 6.1.1.11
  tRNA(Ser) + L-serine + ATP = L-seryl-tRNA(Ser) + AMP + diphosphate + H(+) [RHEA:12292]
  tRNA(Sec) + L-serine + ATP = L-seryl-tRNA(Sec) + AMP + diphosphate + H(+) [RHEA:42580]
  Location: Cytoplasm
  Function: Catalyzes the attachment of serine to tRNA(Ser). Is also able to aminoacylate tRNA(Sec) with serine, to form the misacylated tRNA L-seryl-tRNA(Sec), which will be further converted into selenocysteinyl-tRNA(Sec).
  Evidence for the pathway: by sequence model

Pathway: selenocysteinyl-tRNA(Sec) biosynthesis (aminoacyl-trna biosynthesis) in Chlorobium phaeobacteroides (strain DSM 266 / SMG 266 / 2430).
